Organism: Pseudomonas aeruginosa PAO1
Location: Cell inner membrane; Peripheral membrane protein
General function: Involved in nucleotide binding
Specific function: Produces ATP from ADP in the presence of a proton gradient across the membrane. The catalytic sites are hosted primarily by the beta subunits

Reactions
ATP + H+[cytosol] + H2O <=> ADP + phosphate + H+[periplasm]

Pathways
Oxidative phosphorylation (PW000919); Photosynthesis (pae00195); Methane metabolism (pae00680)

Metabolites
Adenosine triphosphate; ADP; Hydrogen ion; Inorganic phosphate; Phosphate; Water

Gene Ontology
Component: macromolecular complex; protein complex; proton-transporting ATP synthase complex, catalytic core F(1); proton-transporting two-sector ATPase complex; proton-transporting two-sector ATPase complex, catalytic domain
Function: adenyl nucleotide binding; adenyl ribonucleotide binding; ATP binding; binding; catalytic activity; cation transmembrane transporter activity; hydrogen ion transmembrane transporter activity; hydrogen ion transporting ATP synthase activity, rotational mechanism; hydrogen-exporting ATPase activity, phosphorylative mechanism; hydrolase activity; hydrolase activity, acting on acid anhydrides; hydrolase activity, acting on acid anhydrides, catalyzing transmembrane movement of substances; hydrolase activity, acting on acid anhydrides, in phosphorus-containing anhydrides; inorganic cation transmembrane transporter activity; ion transmembrane transporter activity; monovalent inorganic cation transmembrane transporter activity; nucleoside binding; nucleoside-triphosphatase activity; nucleotide binding; proton-transporting ATPase activity, rotational mechanism; purine nucleoside binding; pyrophosphatase activity; substrate-specific transmembrane transporter activity; transmembrane transporter activity; transporter activity
Process: ATP biosynthetic process; ATP metabolic process; ATP synthesis coupled proton transport; cellular nitrogen compound metabolic process; establishment of localization; hydrogen transport; metabolic process; nitrogen compound metabolic process; nucleobase, nucleoside and nucleotide metabolic process; nucleobase, nucleoside, nucleotide and nucleic acid metabolic process; nucleoside phosphate metabolic process; nucleotide metabolic process; proton transport; purine nucleoside triphosphate biosynthetic process; purine nucleoside triphosphate metabolic process; purine nucleotide biosynthetic process; purine nucleotide metabolic process; purine ribonucleoside triphosphate biosynthetic process; purine ribonucleoside triphosphate metabolic process; transport

Protein: ATP synthase subunit beta (atpD, PA5554); also called ATP synthase F1 sector subunit beta, F-ATPase subunit beta